Organism: Homo sapiens
Source: CollecTRI2
Regulator class: transcription cofactor
Content: signed links from curated resources and from text mining of abstracts (ExTRI2); counts in brackets are statements of an increase or a decrease

Activated targets (4):
- RAB27A (RAB27A, member RAS oncogene family): ExTRI2 (2 up, 0 down); PMID 30967557
- EREG (epiregulin): ExTRI2; PMID 16684779
- LATS1 (large tumor suppressor kinase 1): ExTRI2 (3 up, 0 down); PMID 25023289, 23573293
- DDN (dendrin): ExTRI2; PMID 28990091

Repressed targets (6):
- AREG (amphiregulin): ExTRI2 (0 up, 3 down); PMID 30042827
- BAX (BCL2 associated X, apoptosis regulator): ExTRI2; PMID 28990091
- LATS2 (large tumor suppressor kinase 2): ExTRI2; PMID 21233212
- MMP9 (matrix metallopeptidase 9): ExTRI2; PMID 35489728
- RASSF1 (Ras association domain family member 1): ExTRI2 (0 up, 2 down); PMID 28664913
- YAP1 (Yes1 associated transcriptional regulator): ExTRI2 (1 up, 3 down); PMID 28982981, 32451369, 31560173, 31228769

Targets with no sign in the literature, given a positive sign by the database's default rules (3):
- APP (amyloid beta precursor protein): ExTRI2; PMID 35367771
- CDH1 (cadherin 1): ExTRI2; PMID 31228769
- CDH2 (cadherin 2): ExTRI2; PMID 31228769

Regulator: WWC1 (WW and C2 domain containing 1)
